Organism: Homo sapiens

Steps:

(1) Defective GYS1 does not transfer glucose to growing glycogen chains
Glycogen synthase 1 (GYS1) normally catalyzes the addition of glucose residues to a growing glycogen molecule. In its absence, glycogen synthesis fails. GYS1 ("muscle") is widely expressed in the body and its deficiency is most prominently associated with exercise intolerance and cardiomyopathy (Kolberg et al. 2007; Cameron et al. 2009). Two human GYS1 mutations have been described. The one annotated here is a nonsense mutation (Kolberg et al. 2007); no glycogen is detectable in microscopic studies of skeletal and cardiac muscle from affected individuals. The other is a frame-shift mutation predicted to encode a truncated protein with an abnormal carboxy terminus (Cameron et al. 2009).
Failed reaction: it does not take place, and no products form. Normal inputs: oligoGlc-GYG1:GYS1 R462* tetramer + 8 UDP-Glc
Location: cytosol
Defective catalyst: oligoGlc-GYG1:GYS1 R462* tetramer, lacking its normal alpha-1,4-glucan glucosyltransferase (UDP-glucose donor) activity (active unit: GYS1) (EC 2.4.1.11)
Where:
  oligoGlc-GYG1:GYS1 R462* tetramer = complex of Mg2+, 2 GYS1 R462*, 2 oligo((1,4)-alpha-glucosyl) GYG1
  oligo((1,4)-alpha-glucosyl) GYG1: with O4'-glucosyl-L-tyrosine at 195
  UDP-Glc = UDP-alpha-D-glucose(2-)
PMID: 17928598, 19699667

Genes (2): GYG1, GYS1

Pathway: GSD 0 (muscle)
Reactome R-HSA-3828062

Part of: Glycogen storage diseases

Glycogen synthase 1 (GYS1 "muscle") is widely expressed in the body. It normally catalyzes the addition of glucose residues to a growing glycogen molecule. In its absence, glycogen synthesis fails. This deficiency is most prominently associated with exercise intolerance and cardiomyopathy (Kolberg et al. 2007; Cameron et al. 2009).
PMID: 17928598, 19699667